MCF10A Pathway 1 affected by TFIIS knockdown
Knockdown of TFIIS by RNA silencing inhibits cancer cell proliferation and induces apoptosis. Kyle Hubbard, et al. BMC Cancer. 2008;8:133-133. PMC2390572, F9

MCF10A Pathway 1 affected by TFIIS knockdown. The figure represents MCF10A pathways 1 derived from the Ingenuity® Systems program, which maintains a copyright on the image networks. Labeling of the network is similar to that of figure 8.

Text mining of the figure suggests these Homo sapiens genes: GPRC5A, IFIT3, BAMBI, IL15, TLE4, DDX18, CTSW, NKX2-8, HMGN2, MYC, RBBP7, PERP, SS18, TP53, PPP1R15A, TNPO2, ARID4A, NPDC1, POLH, NFIC
Text mining of the figure suggests these Mus musculus genes: Gprc5a, Ifit3, Bambi, Il15, Tle4, Ddx18, Ctsw, Hmgn2, Myc, Rbbp7, Perp, Ss18, Ppp1r15a, Tnpo2, Arid4a, Npdc1, Polh, Cdc2b, Nfic
